AFTPH-DT (Homo sapiens): relations recorded in Comparative Toxicogenomics Database

AFTPH-DT is affected by acrylamide [PMID 32763439]; sodium arsenite [PMID 34032870].